Relations of Homo sapiens RAB28 in Comparative Toxicogenomics Database, through Pathway Commons

RAB28 is affected by (-)-epigallocatechin 3-gallate [PMID 22079256]; 2-palmitoylglycerol [PMID 37199045]; aflatoxin B1 [PMID 27153756]; aristolochic acid A [PMID 33212167]; benzo[a]pyrene [PMID 22316170]; benzo[a]pyrene diol epoxide I [PMID 19150397]; cisplatin [PMID 21603599]; copper(II) sulfate [PMID 19549813]; cyclosporin A [PMID 20106945]; dicrotophos [PMID 28302478]; lenalidomide [PMID 30067223]; pomalidomide [PMID 30067223]; potassium chromate [PMID 22079256]; quercetin [PMID 21632981]; valproic acid [PMID 15901671, 23179753, 25979313, 29154799].